Target: hsa-miR-3074
Organism: Homo sapiens
Identifier: MIMAT0015027

Regulation collected from pathway and interaction resources:
RELA (Transcription factor p65) induces transcription of hsa-miR-3074 [TransmiR; PMID 26687158]